Organism: Saccharomyces cerevisiae S288C
Source: Gene Ontology annotations (SGD)

Repressed targets (8):
- RHO3 (S000001380), Rho family GTPase RHO3: target of negative regulation of transcription by RNA polymerase II, mutant phenotype, during or as part of cellular response to starvation, negative regulation of filamentous growth of a population of unicellular organisms, PMID 23223039
- MSN4 (S000001545), stress-responsive transcriptional activator MSN4: target of negative regulation of transcription by RNA polymerase II, mutant phenotype, during or as part of cellular response to starvation, negative regulation of filamentous growth of a population of unicellular organisms, PMID 23223039
- HAP4 (S000001592), transcription factor HAP4: target of negative regulation of transcription by RNA polymerase II, mutant phenotype, during or as part of cellular response to starvation, negative regulation of filamentous growth of a population of unicellular organisms, PMID 23223039
- PRR2 (S000002373), serine/threonine protein kinase PRR2: target of negative regulation of transcription by RNA polymerase II, mutant phenotype, during or as part of cellular response to starvation, negative regulation of filamentous growth of a population of unicellular organisms, PMID 23223039; target of negative regulation of transcription by RNA polymerase II, genetic interaction, during or as part of positive regulation of conjugation with cellular fusion, PMID 23872066
- MGA1 (S000003481), Mga1p: target of negative regulation of transcription by RNA polymerase II, mutant phenotype, during or as part of cellular response to starvation, negative regulation of filamentous growth of a population of unicellular organisms, PMID 23223039
- GAT2 (S000004744), Gat2p: target of negative regulation of transcription by RNA polymerase II, mutant phenotype, during or as part of cellular response to starvation, negative regulation of filamentous growth of a population of unicellular organisms, PMID 23223039
- RHO5 (S000005124), Rho family GTPase RHO5: target of negative regulation of transcription by RNA polymerase II, mutant phenotype, during or as part of cellular response to starvation, negative regulation of filamentous growth of a population of unicellular organisms, PMID 23223039
- NCE102 (S000006353), Nce102p: target of negative regulation of transcription by RNA polymerase II, mutant phenotype, during or as part of cellular response to starvation, negative regulation of filamentous growth of a population of unicellular organisms, PMID 23223039; target of negative regulation of transcription by RNA polymerase II, genetic interaction, during or as part of positive regulation of conjugation with cellular fusion, PMID 23872066

Regulon: SUT1 regulon
Regulator gene: S000003130, Sut1p
